Organism: Roseovarius nubinhibens ISM
Source: RegPrecise 3
Regulator type: Transcription factor
Size: 7 genes in 1 operons
Method: comparative genomics reconstruction; positions are relative to the first gene's start codon

Regulated operons:
- chvI-chvG-Jann_0538-manX-ISM_13560-phbH-ISM_13570. Site: GAGTCG-(12)-GATTCG at -106 (score 7.3). Genes: chvI (ISM_13540): DNA-binding response regulator ChvI; chvG (ISM_13545): Sensor histidine kinase ChvG (EC 2.7.3.-); Jann_0538 (ISM_13550): HPr kinase/phosphorylase (EC 2.7.1.-) (EC 2.7.4.-); manX (ISM_13555): Uncharacterized P-loop ATPase protein UPF0042; ISM_13560: PTS system IIA component, mannose/fructose/sorbose (Man) family; phbH (ISM_13565): Phosphocarrier protein HPr EC=2.7.11.-; ISM_13570: hypothetical protein.

Regulon: Chvl regulon
Regulator family: OmpR
Regulator locus tag: ISM_13540
Regulog: Chvl - Rhodobacterales
